NAD Phosphorylation and Dephosphorylation (SMP0002093, PW002081)

Organism: Escherichia coli
Category: Metabolite Pathway / Metabolic

Description
NAD kinase is required for converting NAD to NADP in various organisms such as groups of archaea, eubacteria and eukaryotes. For example, NAD kinase has shown its important role for the growth in Salmonella enterica and the importance in E.coli. NADP can be converted back to NAD via facilitation of alkaline phosphatase with water (hydroxylation).

Proteins
NAD(P) transhydrogenase subunit alpha (pntA, P07001); Alkaline phosphatase (phoA, P00634); NAD kinase (nadK, P0A7B3); NAD(P) transhydrogenase subunit beta (pntB, P0AB67)

Metabolites
Adenosine diphosphate; Adenosine triphosphate; Hydrogen Ion; NAD; NADH; NADP; NADPH; Phosphate; Water

Steps
1. Hydrogen Ion [Periplasmic Space] + NADH [Cytosol] + NADP [Cytosol] => Hydrogen Ion [Cytosol] + NADPH [Cytosol] + NAD [Cytosol]; catalysed by pyridine nucleotide transhydrogenase (pntB, pntA) in Inner Membrane; EC 1.6.1.2
2. NAD + Adenosine triphosphate => Adenosine diphosphate + NADP + Hydrogen Ion; catalysed by NAD kinase (nadK); EC EC:2.7.1.23
3. Water + NADP => NAD + Phosphate; catalysed by Alkaline phosphatase (phoA); EC 3.1.3.1

References
PMID 5543676, PMID 11488932, PMID 3025169, PMID 15855156, PMID 3525165, PMID 1633824, PMID 9097039, PMID 3045828, PMID 2345142, PMID 6273802